microRNA: hsa-miR-557
Species: Homo sapiens
Database: miRTarBase
Content: experimentally tested microRNA to target interactions; genes are those of the organism named

Repressed targets with strong evidence (2):
- EGFR (epidermal growth factor receptor): Luciferase reporter assay, Microarray, qRT-PCR, Western blotting (site CUUCAAGGCUUCCAC); PMID 31933947
- KRAS (KRas proto-oncogene, GTPase): Luciferase reporter assay, Western blotting, qRT-PCR (site ATGCGTATTTTAGTTTTGCAAAG); PMID 35087570

Weak evidence from HITS-CLIP, PMID 19536157 (9):
- HNRNPA3 (heterogeneous nuclear ribonucleoprotein A3)
- ODAPH (odontogenesis associated phosphoprotein)
- BACH2 (BACH transcriptional regulator 2)
- PER2 (period circadian regulator 2)
- TADA3 (transcriptional adaptor 3)
- GOLPH3 (golgi phosphoprotein 3)
- KBTBD13 (kelch repeat and BTB domain containing 13)
- IMP4 (IMP U3 small nucleolar ribonucleoprotein 4)
- SNED1 (sushi, nidogen and EGF like domains 1)

Weak evidence from HITS-CLIP, PMID 21572407 (2):
- MRPS10 (mitochondrial ribosomal protein S10)
- PGM3 (phosphoglucomutase 3)

Weak evidence from HITS-CLIP, PMID 23313552 (7):
FKBP15, ETS1, DNAJC15, CENPK, SPIN4, ZFHX3, CERK

Weak evidence from HITS-CLIP, PMID 23824327 (72):
- AAGAB (alpha and gamma adaptin binding protein)
- ABCC12 (ATP binding cassette subfamily C member 12)
- ADAM19 (ADAM metallopeptidase domain 19)
- ARHGAP1 (Rho GTPase activating protein 1)
- AUTS8 (Autism, susceptibility to, 8)
- BID (BH3 interacting domain death agonist)
- BOD1 (biorientation of chromosomes in cell division 1)
- BPNT2 (3'(2'), 5'-bisphosphate nucleotidase 2)
- BRD4 (bromodomain containing 4)
- CBX4 (chromobox 4)
- CCDC39 (coiled-coil domain 39 molecular ruler complex subunit)
- CCN4 (cellular communication network factor 4)
- CLOCK (clock circadian regulator)
- COL9A2 (collagen type IX alpha 2 chain)
- CRIPT (CXXC repeat containing interactor of PDZ3 domain)
- CTNS (cystinosin, lysosomal cystine transporter)
- DYM (dymeclin)
- EDN1 (endothelin 1)
- EI24 (EI24 autophagy associated transmembrane protein)
- EMC1 (ER membrane protein complex subunit 1)
- EXPH5 (exophilin 5)
- FAM9C (family with sequence similarity 9 member C)
- FER (FER tyrosine kinase)
- FNIP2 (folliculin interacting protein 2)
- GABBR2 (gamma-aminobutyric acid type B receptor subunit 2)
- GPATCH8 (G-patch domain containing 8)
- GTF2H1 (general transcription factor IIH subunit 1)
- HBS1L (HBS1 like translational GTPase)
- HMGB1 (high mobility group box 1)
- HSD17B12 (hydroxysteroid 17-beta dehydrogenase 12)
- JAZF1 (JAZF zinc finger 1)
- JCAD (junctional cadherin 5 associated)
- KANK4 (KN motif and ankyrin repeat domains 4)
- KCNIP3 (potassium voltage-gated channel interacting protein 3)
- KCNJ6 (potassium inwardly rectifying channel subfamily J member 6)
- KLF7 (KLF transcription factor 7)
- LRRC40 (leucine rich repeat containing 40)
- MLLT6 (MLLT6, PHD finger containing)
- MMAB (metabolism of cobalamin associated B)
- ONECUT3 (one cut homeobox 3)
- P2RY1 (purinergic receptor P2Y1)
- PAQR3 (progestin and adipoQ receptor family member 3)
- PAQR8 (progestin and adipoQ receptor family member 8)
- PARN (poly(A)-specific ribonuclease)
- PEX26 (peroxisomal biogenesis factor 26)
- PLIN1 (perilipin 1)
- POTED (POTE ankyrin domain family member D)
- PRRC2B (proline rich coiled-coil 2B)
- PTCD2 (pentatricopeptide repeat domain 2)
- PTPRM (protein tyrosine phosphatase receptor type M)
- RAET1E (retinoic acid early transcript 1E)
- RBM47 (RNA binding motif protein 47)
- REEP1 (receptor accessory protein 1)
- REL (REL proto-oncogene, NF-kB subunit)
- RYBP (RING1 and YY1 binding protein)
- SBNO1 (strawberry notch homolog 1)
- SCML2 (Scm polycomb group protein like 2)
- SF3A1 (splicing factor 3a subunit 1)
- SLC30A10 (solute carrier family 30 member 10)
- SLC43A2 (solute carrier family 43 member 2)
- ST8SIA3 (ST8 alpha-N-acetyl-neuraminide alpha-2,8-sialyltransferase 3)
- STARD3NL (STARD3 N-terminal like)
- TBXA2R (thromboxane A2 receptor)
- TMEM218 (transmembrane protein 218)
- TMEM59 (transmembrane protein 59)
- UBE2Z (ubiquitin conjugating enzyme E2 Z)
- UBTF (upstream binding transcription factor)
- UNC5D (unc-5 netrin receptor D)
- XIAP (X-linked inhibitor of apoptosis)
- ZDHHC7 (zDHHC palmitoyltransferase 7)
- ZNF25 (zinc finger protein 25)
- ZNF562 (zinc finger protein 562)

Weak evidence from HITS-CLIP, PMID 27418678 (16):
ACER3, CDC42EP3, EOGT, FOXP2, FST, GLCCI1, HEG1, KCTD16, LYSET, MIMS2, PHIP, RPS6KA5, TIAM2, TMEM245, VCAN, WAC

Weak evidence from HITS-CLIP, PMID 28735896 (2):
CFAP20, DR1

Weak evidence from PAR-CLIP, HITS-CLIP, PMID 21572407 (3):
ACSL4, SPRY1, STRN3

Weak evidence from PAR-CLIP, PMID 20371350 (13):
- LIMS1 (LIM zinc finger domain containing 1)
- AKAP10 (A-kinase anchoring protein 10)
- ACTB (actin beta)
- POGK (pogo transposable element derived with KRAB domain)
- BACH1 (BTB domain and CNC homolog 1)
- RABGEF1 (RAB guanine nucleotide exchange factor 1)
- ARID1A (AT-rich interaction domain 1A)
- SKI (SKI proto-oncogene)
- ZNF813 (zinc finger protein 813)
- AKR7A2 (aldo-keto reductase family 7 member A2)
- RPLP0 (ribosomal protein lateral stalk subunit P0)
- SESN3 (sestrin 3)
- RRP7A (ribosomal RNA processing 7 homolog A)

Weak evidence from PAR-CLIP, PMID 21572407 (18):
RAB10, RLIM, TENT5C, DUSP14, SLBP, NWD1, GSTM4, ARPP19, GTF2E2, AASDHPPT, KIAA0408, PITPNC1, AKAP1, ZNF410, GPC4, GDNF, COLEC10, HMGXB4

Weak evidence from PAR-CLIP, PMID 22012620 (14):
- ACSS3 (acyl-CoA synthetase short chain family member 3)
- BCL7A (BAF chromatin remodeling complex subunit BCL7A)
- BUB1 (BUB1 mitotic checkpoint serine/threonine kinase)
- CNBP (CCHC-type zinc finger nucleic acid binding protein)
- FNBP1L (formin binding protein 1 like)
- HCN4 (hyperpolarization activated cyclic nucleotide gated potassium channel 4)
- MAPK8 (mitogen-activated protein kinase 8)
- MYO10 (myosin X)
- RDH13 (retinol dehydrogenase 13)
- SMU1 (SMU1 DNA replication regulator and spliceosomal factor)
- UNKL (unk like zinc finger)
- USP9Y (ubiquitin specific peptidase 9 Y-linked)
- YIPF6 (Yip1 domain family member 6)
- ZBTB5 (zinc finger and BTB domain containing 5)

Weak evidence from PAR-CLIP, PMID 22100165 (4):
- ZNF701 (zinc finger protein 701)
- ZNF525 (zinc finger protein 525)
- GM2A (ganglioside GM2 activator)
- SLC8A1 (solute carrier family 8 member A1)

Weak evidence from PAR-CLIP, PMID 22291592 (1):
- ARHGEF3 (Rho guanine nucleotide exchange factor 3)

Weak evidence from PAR-CLIP, PMID 23446348 (11):
CALM1, GUCD1, LRRC55, RAPH1, SATB1, USP6NL, ZFP62, ZNF154, ZNF226, ZNF703, ZNRF2

Weak evidence from PAR-CLIP, PMID 23592263 (9):
RPL30, DAZAP2, SEMA6A, SLFN12L, CALM2, NUDT3, ANKEF1, PURB, EEIG2

Weak evidence from PAR-CLIP, PMID 24398324 (5):
- FRK (fyn related Src family tyrosine kinase)
- CAND1 (cullin associated and neddylation dissociated 1)
- HNRNPF (heterogeneous nuclear ribonucleoprotein F)
- PARP15 (poly(ADP-ribose) polymerase family member 15)
- CCNT2 (cyclin T2)

Weak evidence from PAR-CLIP, PMID 26701625 (1):
RBPJ

Weak evidence from PAR-CLIP, PMID 27292025 (1):
- CLDN12 (claudin 12)
